A compound

## Properties
  Formula: C13H12N4O2
  Exact mass: 256.0960
  Mol weight: 256.26

## Pathways
  Chemical carcinogenesis - DNA adducts (map05204)

## Networks
  DNA adduct formation (cancer) (nt06250)

The compound described above: N-Acetoxy-IQ
KEGG compound C20290

## Cross-references
  CAS: 115722-78-6
  PubChem: 163312030
  ChEBI: 133918
